Rock2: innate immunity interactions
Curated in InnateDB. Organism: Mus musculus.

Rock2 physically interacts with Raf1 (physical interaction). coimmunoprecipitation, fibroblast, embryonic fibroblast cell line, PMID 15753127